Pathway: protein lipoylation via endogenous pathway
Organism: Drosophila willistoni (Fruit fly)

Class: Protein modification

Sub-pathway: protein N(6)-(lipoyl)lysine from octanoyl-[acyl-carrier-protein]
Step 2 of 2: Lipoyl synthase, mitochondrial, gene Las, UniProt B4MXR6, EC 2.8.1.8
  [[Fe-S] cluster scaffold protein carrying a second [4Fe-4S](2+) cluster] + N(6)-octanoyl-L-lysyl-[protein] + 2 oxidized [2Fe-2S]-[ferredoxin] + 2 S-adenosyl-L-methionine + 4 H(+) = [[Fe-S] cluster scaffold protein] + N(6)-[(R)-dihydrolipoyl]-L-lysyl-[protein] + 4 Fe(3+) + 2 hydrogen sulfide + 2 5'-deoxyadenosine + 2 L-methionine + 2 reduced [2Fe-2S]-[ferredoxin] [RHEA:16585]
  Cofactors: [4Fe-4S] cluster
  Location: Mitochondrion
  Evidence for the pathway: by sequence model
